An enzyme

The enzyme described above: Transferred to 5.6.1.6
EC 3.6.3.49
Class: Hydrolases > Acting on acid anhydrides > Acting on acid anhydrides to catalyse transmembrane movement of substances

[Comment]
- Transferred entry: channel-conductance-controlling ATPase. Now EC 5.6.1.6, channel-conductance-controlling ATPase

[History]
- EC 3.6.3.49 created 2000, deleted 2018
